MNXR203151: reaction in the MetaNetX namespace

Reaction: diphosphate (MNXM11) + (S)-lactoyl-AMP (MNXM1411698) = (S)-lactate (MNXM1371363) + H(+) (MNXM1) + ATP (MNXM3)
Mass and charge balanced.
Compounds:
- diphosphate (MNXM11; chebi:33019), HO7P2, charge -3, SMILES [H]OP(=O)([O-])OP(=O)([O-])[O-]
- (S)-lactoyl-AMP (MNXM1411698; chebi:231470), C13H17N5O9P, charge -1, SMILES C[C@H](O)C(=O)OP(=O)([O-])OC[C@H]1O[C@@H](N2C=NC3=C2N=CN=C3N)[C@H](O)[C@@H]1O
- (S)-lactate (MNXM1371363; chebi:16651), C3H5O3, charge -1, SMILES C[C@H](O)C(=O)[O-]
- H(+) (MNXM1; mnx:PROTON), H, charge 1, SMILES [H+]
- ATP (MNXM3; chebi:30616), C10H12N5O13P3, charge -4, SMILES NC1=NC=NC2=C1N=CN2[C@@H]1O[C@H](COP(=O)([O-])OP(=O)([O-])OP(=O)([O-])[O-])[C@@H](O)[C@H]1O

The same reaction in each source database:
- Rhea 80271: (S)-lactate + ATP + H(+) = (S)-lactoyl-AMP + diphosphate
